Ortholog: two-component system, LytTR family, sensor histidine kinase ComD
KEGG ortholog K12294
Symbol: comD
EC: 2.7.13.3

Pathways
  Two-component system (map02020)
  Quorum sensing (map02024)

Functional classification
  KEGG Orthology (KO) > Brite Hierarchies > Protein families: metabolism > Protein kinases
  KEGG Orthology (KO) > Brite Hierarchies > Protein families: signaling and cellular processes > Two-component system
  Enzymes > 2. Transferases > 2.7  Transferring phosphorus-containing groups > 2.7.13  Protein-histidine kinases > 2.7.13.3  histidine kinase
  Protein kinases > Histidine kinases > LytTR family [OT]
  Two-component system > LytTR family > ComD-ComE (competence)

Cross-references
  COG: COG2972
  GO: 0000155

References
  Liu Y and Burne RA. Multiple two-component systems modulate alkali generation in Streptococcus gordonii in response to environmental stresses. J Bacteriol 191:7353-62 (2009) doi:10.1128/JB.01053-09
  Martin B et al. Independent evolution of competence regulatory cascades in streptococci? Trends Microbiol 14:339-45 (2006) doi:10.1016/j.tim.2006.06.007
